# dre-miR-3906

Organism: Danio rerio
Source: miRTarBase
Content: experimentally tested microRNA to target interactions; genes are those of the organism named

Repressed targets with strong evidence (2):
- homer1b (homer scaffold protein 1b): In situ hybridization, Western blot, qRT-PCR, Luciferase reporter assay; PMID 23936160
- dkk3b (dickkopf WNT signaling pathway inhibitor 3b): GFP reporter assay, Luciferase reporter assay, qRT-PCR, Western blot, Northern blot; PMID 20236986
